S-adenosyl-L-methionine:amine N-methyltransferase
KEGG reaction R02174

## Equation
S-Adenosyl-L-methionine + Tryptamine <=> S-Adenosyl-L-homocysteine + N-Methyltryptamine

## Compounds
S-Adenosyl-L-methionine (C00019, C15H22N6O5S)
S-Adenosyl-L-homocysteine (C00021, C14H20N6O5S)
Tryptamine (C00398, C10H12N2)
N-Methyltryptamine (C06213, C11H14N2)

## Substrate-product pairs
S-Adenosyl-L-methionine / S-Adenosyl-L-homocysteine (RC00003)
Tryptamine / N-Methyltryptamine (RC00060)

## Pathways
Tryptophan metabolism (map00380)
Metabolic pathways (map01100)

## Enzymes
amine N-methyltransferase (EC 2.1.1.49)

## Orthologs
methyltransferase (INMT, TEMT, K00562): human INMT
